Reaction: diphosphate (MNXM11) + tRNA with a 3' CCA end (MNXM728032) = H(+) (MNXM1) + ATP (MNXM3) + tRNA with a 3' CC end (MNXM728027)
Mass and charge balanced.
Compounds:
- diphosphate (MNXM11; chebi:33019), HO7P2, charge -3, SMILES [H]OP(=O)([O-])OP(=O)([O-])[O-]
- tRNA with a 3' CCA end (MNXM728032; chebi:82208), C38H53N11O30P4*2, charge 0, SMILES [*][C@@H]1O[C@H](CO)[C@@H](OP(=O)(O)OC[C@H]2O[C@@H]([*])[C@H](O)[C@@H]2OP(=O)(O)OC[C@H]2O[C@@H](N3C=CC(N)=NC3=O)[C@H](O)[C@@H]2OP(=O)(O)OC[C@H]2O[C@@H](N3C=CC(N)=NC3=O)[C@H](O)[C@@H]2OP(=O)(O)OC[C@H]2O[C@@H](N3C=NC4=C3N=CN=C4N)[C@H](O)[C@@H]2O)[C@H]1O
- H(+) (MNXM1; mnx:PROTON), H, charge 1, SMILES [H+]
- ATP (MNXM3; chebi:30616), C10H12N5O13P3, charge -4, SMILES NC1=NC=NC2=C1N=CN2[C@@H]1O[C@H](COP(=O)([O-])OP(=O)([O-])OP(=O)([O-])[O-])[C@@H](O)[C@H]1O
- tRNA with a 3' CC end (MNXM728027; chebi:82205), C28H41N6O24P3*2, charge 0, SMILES [*][C@@H]1O[C@H](CO)[C@@H](OP(=O)(O)OC[C@H]2O[C@@H]([*])[C@H](O)[C@@H]2OP(=O)(O)OC[C@H]2O[C@@H](N3C=CC(N)=NC3=O)[C@H](O)[C@@H]2OP(=O)(O)OC[C@H]2O[C@@H](N3C=CC(N)=NC3=O)[C@H](O)[C@@H]2O)[C@H]1O

The same reaction in each source database:
- KEGG: tRNA with a 3' CC end + ATP <=> tRNA with a 3' CCA end + Diphosphate

Names: ATP:tRNA adenylyltransferase; CCA tRNA nucleotidyltransferase
EC numbers: 2.7.7.72 (CCA tRNA nucleotidyltransferase)
Source identifiers: KEGG R09386
MetaNetX MNXR112814
